Exo-alpha-sialidase (gene (REFSEQ) EXTRACELLULAR SIALIDASE/NEURAMINIDASE, UniProt Q4WQS0, HMDBP14218); also called Alpha-neuraminidase, N-acylneuraminate glycohydrolase

Organism: Aspergillus fumigatus Af293
EC: 3.2.1.18
Specific function: Sialidase is able to release sialic acid from a wide variety of natural substrates including bovine salivary mucin, colominic acid, bovine fetuin, a serum glycoprotein containing both alpha-2-6 and alpha-2-3-linkages in a ratio of about 3:2, and glycoproteins and glycolipids from thermally denatured human lung epithelial cells. Does not show any trans-sialidase activity since it is able to remove terminal sialic acid residues but is unable to catalyze their transfer to the acceptor substrate. 2-keto-3-deoxynononic acid (KDN) is the preferred substrate and A.fumigatus can utilize KDN as a sole carbon source.
Domains: BNR_2 (PF13088)

Pathways:
Other glycan degradation (map00511); Sphingolipid metabolism (map00600)

Gene Ontology:
Biological process: oligosaccharide catabolic process; ganglioside catabolic process
Cellular component: cytoplasm; membrane; intracellular membrane-bounded organelle
Molecular function: exo-alpha-(2->3)-sialidase activity; exo-alpha-(2->6)-sialidase activity; exo-alpha-(2->8)-sialidase activity; exo-alpha-sialidase activity

References:
PMID 16372009, PMID 20652740, PMID 21247893